Reaction: ATP + Arsenate <-> Diphosphate + Adenylylarsenate (SABIO-RK)

Homo sapiens: sulfate adenylyltransferase (EC 2.7.7.4), PAPSS1 (O43252). Source: Human 3`-phosphoadenosine 5`-phosphosulfate synthetase (isoform 1, brain): kinetic properties of the adenosine triphosphate sulfurylase and adenosine 5`-phosphosulfate kinase domains (PMID 15065880).
  Arsenate + ATP => Adenylylarsenate + Diphosphate; tissue brain; rate law Michaelis-Menten; recombinant; pH 8, 30 °C; concentration(Arsenate) 0 to 0.005 M, Km(Arsenate) 0.0017 M, Vmax 1.333e-06 mol s^-1 g^-1, concentration(ATP) 0.0025 M
  Arsenate + ATP => Adenylylarsenate + Diphosphate; tissue brain; rate law Michaelis-Menten; recombinant; pH 8, 30 °C; Km(ATP) 0.005 M, concentration(ATP) 0 to 0.005 M, Vmax 1.333e-06 mol s^-1 g^-1, concentration(Arsenate) 0.005 M
  ATP + Arsenate => Adenylylarsenate + Diphosphate; tissue brain; rate law Michaelis-Menten; recombinant; pH 8, 30 °C; Vmax 2.833e-05 mol s^-1 g^-1, concentration(Arsenate) 0 to 0.005 M, Km(Arsenate) 0.0185 M, concentration(ATP) 0.0025 M
  Arsenate + ATP => Diphosphate + Adenylylarsenate; tissue brain; rate law Michaelis-Menten; recombinant; pH 8, 30 °C; Km(ATP) 0.0018 M, Vmax 2.833e-05 mol s^-1 g^-1, concentration(Arsenate) 0.005 M, concentration(ATP) 0 to 0.005 M